MNXR167283: reaction in the MetaNetX namespace

Reaction: 1-(6Z,9Z,12Z-octadecatrienoyl)-sn-glycero-3-phosphate + (9Z)-octadecenoyl-CoA = (6Z,9Z,12Z)-octadecatrienoyl-2-(9Z)-octadecenoyl-sn-glycero-3-phosphate + CoA
Mass and charge balanced.
Compounds:
- 1-(6Z,9Z,12Z-octadecatrienoyl)-sn-glycero-3-phosphate (MNXM1105889; chebi:74581), C21H35O7P, charge -2, SMILES CCCCC/C=C\C/C=C\C/C=C\CCCCC(=O)OC[C@@H](O)COP(=O)([O-])[O-]
- (9Z)-octadecenoyl-CoA (MNXM1364155; chebi:57387), C39H64N7O17P3S, charge -4, SMILES CCCCCCCC/C=C\CCCCCCCC(=O)SCCNC(=O)CCNC(=O)[C@H](O)C(C)(C)COP(=O)([O-])OP(=O)([O-])OC[C@H]1O[C@@H](N2C=NC3=C2N=CN=C3N)[C@H](O)[C@@H]1OP(=O)([O-])[O-]
- (6Z,9Z,12Z)-octadecatrienoyl-2-(9Z)-octadecenoyl-sn-glycero-3-phosphate (MNXM66732; chebi:74582), C39H67O8P, charge -2, SMILES CCCCC/C=C\C/C=C\C/C=C\CCCCC(=O)OC[C@H](COP(=O)([O-])[O-])OC(=O)CCCCCCC/C=C\CCCCCCCC
- CoA (MNXM727276; chebi:57287), C21H32N7O16P3S, charge -4, SMILES CC(C)(COP(=O)([O-])OP(=O)([O-])OC[C@H]1O[C@@H](N2C=NC3=C2N=CN=C3N)[C@H](O)[C@@H]1OP(=O)([O-])[O-])[C@@H](O)C(=O)NCCC(=O)NCCS

The same reaction in each source database:
- Rhea 37179: 1-(6Z,9Z,12Z-octadecatrienoyl)-sn-glycero-3-phosphate + (9Z)-octadecenoyl-CoA = (6Z,9Z,12Z)-octadecatrienoyl-2-(9Z)-octadecenoyl-sn-glycero-3-phosphate + CoA
